MNXR202396: reaction in the MetaNetX namespace

Reaction: S-adenosyl-L-homocysteine + N-methylheliamine + H(+) = S-adenosyl-L-methionine + heliamine
Mass and charge balanced.
Compounds:
- S-adenosyl-L-homocysteine (MNXM1102167; chebi:57856), C14H20N6O5S, charge 0, SMILES NC1=NC=NC2=C1N=CN2[C@@H]1O[C@H](CSCC[C@H]([NH3+])C(=O)[O-])[C@@H](O)[C@H]1O
- N-methylheliamine (MNXM128803; chebi:194516), C12H18NO2, charge 1, SMILES COC1=CC2=C(C=C1OC)C[NH+](C)CC2
- H(+) (MNXM1; mnx:PROTON), H, charge 1, SMILES [H+]
- S-adenosyl-L-methionine (MNXM1363767; chebi:59789), C15H23N6O5S, charge 1, SMILES C[S+](CC[C@H]([NH3+])C(=O)[O-])C[C@H]1O[C@@H](N2C=NC3=C2N=CN=C3N)[C@H](O)[C@@H]1O
- heliamine (MNXM55967; chebi:194515), C11H16NO2, charge 1, SMILES COC1=CC2=C(C=C1OC)C[NH2+]CC2

The same reaction in each source database:
- Rhea 76059: heliamine + S-adenosyl-L-methionine = N-methylheliamine + S-adenosyl-L-homocysteine + H(+)
